MNXR101170: Lysophospholipase L2 (acyltransferase, 2-acyl-glycerophosphoethanolamine, n-C14:0)

Reaction: glycerophosphatidylethanolamine + Acyl phosphatidylglycerol (n-C14:0) = PE(0:0/14:0) + Phosphatidylglycerol (ditetradecanoyl, n-C14:0)
Mass and charge balanced.
Compounds:
- glycerophosphatidylethanolamine (MNXM1364224; chebi:52330), C5H14NO6P, charge 0, SMILES NCCOP(=O)(O)OCC(O)CO
- Acyl phosphatidylglycerol (n-C14:0) (MNXM735476; biggM:apg140), C48H92O11P, charge -1, SMILES CCCCCCCCCCCCCC(=O)OCC(O)COP(=O)([O-])OCC(COC(=O)CCCCCCCCCCCCC)OC(=O)CCCCCCCCCCCCC
- PE(0:0/14:0) (MNXM34809; chebi:145244), C19H40NO7P, charge 0, SMILES CCCCCCCCCCCCCC(=O)O[C@H](CO)COP(=O)(O)OCCN
- Phosphatidylglycerol (ditetradecanoyl, n-C14:0) (MNXM737417; biggM:pg140), C34H66O10P, charge -1, SMILES CCCCCCCCCCCCCC(=O)OCC(COP(=O)([O-])OCC(O)CO)OC(=O)CCCCCCCCCCCCC

The same reaction in each source database:
- BiGG LPLIPAL2ATE140 (Lysophospholipase L2 (acyltransferase, 2-acyl-glycerophosphoethanolamine, n-C14:0)): Acyl phosphatidylglycerol (n-C14:0) + Sn-Glycero-3-phosphoethanolamine = 2-Acyl-sn-glycero-3-phosphoethanolamine (n-C14:0) + Phosphatidylglycerol (ditetradecanoyl, n-C14:0)
